fadE26-fadE27 (Acyl-CoA dehydrogenase FadE27, I6Y3Q0, I6YCA3), Mycobacterium tuberculosis H37Rv

Lipid metabolism enzyme curated in SwissLipids (SLC:000000037). Curated reactions: 4.

1. A + 3beta-hydroxy-chol-5-ene-24-oyl-CoA => hydrogen donor + 3beta-hydroxy-chol-5,22-dien-24-oyl-CoA (RHEA:46321)
2. A + 3-oxo-23,24-bisnor-4-cholenoyl-CoA => 3-oxo-23,24-bisnor-chol-4,17-dien-22-oyl-CoA + hydrogen donor (RHEA:46325)
3. A + 3-oxo-26,27-bisnor-chol-4-en-24-oyl-CoA => 3-oxo-26,27-bisnor-chol-4,22-dien-24-oyl-CoA + hydrogen donor (RHEA:46685)
4. A + (25S)-3-oxocholest-4-en-26-oyl-CoA(4-) => hydrogen donor + 3-oxo-cholest-4,24-dien-26-oyl-CoA (RHEA:46689)